Relations of Homo sapiens NUP107 in Comparative Toxicogenomics Database, through Pathway Commons
Pathway Commons computed the links between genes from records about chemicals. Many just mean that two genes share a chemical or a treatment in the cited papers.

NUP107 has its state changed by OGA.
NUP107 is affected by (-)-epigallocatechin 3-gallate [PMID 22079256]; 17beta-estradiol [PMID 19167446]; 2,3-dimethoxynaphthalene-1,4-dione [PMID 17547211]; 2-methylcholine [PMID 21179406]; Arsenic Trioxide [PMID 17547211]; CGP 52608 [PMID 28238834]; Enterolactone [PMID 19167446]; FR900359 [PMID 37730182]; Mercury [PMID 17547211]; Resveratrol [PMID 19167446, 23557933]; aflatoxin B1 [PMID 27153756]; all-trans-retinoic acid [PMID 33167477]; benzo[a]pyrene diol epoxide I [PMID 26238291]; bisphenol A [PMID 37567409]; cadmium atom [PMID 35301059]; calcitriol [PMID 21592394]; copper(II) chloride [PMID 17211630]; coumarin [PMID 35688186]; coumestrol [PMID 19167446]; cyclosporin A [PMID 20106945, 21632981]; dicrotophos [PMID 28302478]; enzyme inhibitor [PMID 23301498]; ivermectin [PMID 32959892]; menadione [PMID 20044591]; paracetamol [PMID 21420995].
NUP107 is affected by potassium chromate [PMID 22079256]; temozolomide [PMID 31758290]; testosterone [PMID 21592394]; troglitazone [PMID 19140230]; tunicamycin [PMID 29453283]; urethane [PMID 28818685]; valproic acid [PMID 25979313].
NUP107 is in a complex with RORA.